MetaCyc pathway: superpathway of polyamine biosynthesis II

7 reactions in ModelSEED biochemistry, ordered through shared intermediates.

1. rxn00127 | S-adenosyl-L-methionine carboxy-lyase [(5-deoxy-5-adenosyl)(3-aminopropyl)methylsulfonium-forming] | S-Adenosyl-L-methionine + H+ => CO2 + S-Adenosylmethioninamine | EC 4.1.1.50
2. rxn01406 | S-adenosylmethioninamine:putrescine 3-aminopropyltransferase | Putrescine + S-Adenosylmethioninamine => H+ + 5-Methylthioadenosine + Spermidine | EC 2.5.1.16
3. rxn02061 | S-adenosylmethioninamine:spermidine 3-aminopropyltransferase | Spermidine + S-Adenosylmethioninamine => H+ + 5-Methylthioadenosine + Spermine | EC 2.5.1.16, 2.5.1.22
4. rxn00405 | L-arginine carboxy-lyase (agmatine-forming) | L-Arginine + H+ => CO2 + Agmatine | EC 4.1.1.19
5. rxn01029 | Agmatine iminohydrolase | H2O + Agmatine => NH3 + N-Carbamoylputrescine | EC 3.5.3.12
6. rxn00853 | N-Carbamoylputrescine amidohydrolase | H2O + 2 H+ + N-Carbamoylputrescine => CO2 + NH3 + Putrescine | EC 3.5.1.53
7. rxn00470 | L-ornithine carboxy-lyase (putrescine-forming) | Ornithine + H+ => CO2 + Putrescine | EC 4.1.1.17

Classes: Amine and Polyamine Biosynthesis

Contains: arginine dependent acid resistance; L-arginine degradation IV (arginine decarboxylase/agmatine deiminase pathway); putrescine biosynthesis II; putrescine biosynthesis III; spermidine biosynthesis I; spermine biosynthesis